Caption: Impact of different factors on thermodynamics and kinetics which influence microbial metabolism. For the microbial metabolism part, thicker arrows represent the desired end-products, thinner arrows represent possible undesired routes, and dashed arrows represent inhibited pathways
Paper: Guiding Microbial Crossroads: Syngas-Driven Valorisation of Anaerobic-Digestion Intermediates into Bio-Hydrogen and Volatile Fatty Acids. Alvaro dos Santos Neto, et al. Bioengineering (Basel). 2025 Aug;12(8). PMC12383186, F2
Pathway figure: Impact of different factors on thermodynamics and kinetics which influence microbial metabolism
